Organism: Homo sapiens

Regulation collected from pathway and interaction resources:
ATM (Serine-protein kinase ATM) acts on [this gene product] [SPIKE; PMID 17525332]
ATR (Serine/threonine-protein kinase ATR) acts on [this gene product] [SPIKE; PMID 18077418]
Binding partners, no direction known: AKTIP [HPRD, SPIKE; PMID 16169070]; APLP1 [HPRD, Lit-BM-17, SPIKE; PMID 16169070, 15383276, 16713569]; ARIH2 [HPRD, SPIKE; PMID 16169070]; AXIN1 [HPRD, SPIKE; PMID 16169070]; CCDC85B [HPRD, SPIKE; PMID 16189514]; CEP70 [HPRD, SPIKE; PMID 16189514, 17145710]; CPE [HPRD, SPIKE; PMID 16169070]; DLEU1 [HPRD, SPIKE; PMID 16169070]; GADD45G [HPRD, IntAct, Lit-BM-17, SPIKE; PMID 15383276, 21900206, 16713569]; HNRNPH3 [HPRD, SPIKE; PMID 16169070]; HOOK2 [HPRD, SPIKE; PMID 16189514]; HTT [HPRD, IntAct, SPIKE; PMID 15383276, 32814053, 16713569]; LAMTOR5 [HPRD, SPIKE; PMID 16169070]; LDOC1 [HPRD, SPIKE; PMID 16189514]; LSM3 [HPRD, SPIKE; PMID 16169070]; NINL [HPRD, SPIKE; PMID 16189514]; PDCD5 [HPRD, SPIKE; PMID 16169070]; PDZK1IP1 [HPRD, SPIKE; PMID 16169070]; PHF10 [HPRD, SPIKE; PMID 16169070]; PSG1 [HPRD, SPIKE; PMID 16169070]; PTEN [HPRD, SPIKE; PMID 16169070]; PTPRS [HPRD, SPIKE; PMID 16169070]; RABIF [HPRD, SPIKE; PMID 16169070]; RGS1 [HPRD, SPIKE; PMID 16169070]; RHOH [HPRD, SPIKE; PMID 16169070]; RNF10 [HPRD, SPIKE; PMID 16169070]; RPA2 [HPRD, SPIKE; PMID 16169070]; RSRC1 [HPRD, SPIKE; PMID 16169070]; SAT1 [HPRD, SPIKE; PMID 16169070]; SMYD1 [HuRI, IntAct; PMID 23455924, 32296183]
Binding partners, no direction known: SSR1 [HPRD, SPIKE; PMID 16169070]; TERF1 [HPRD, SPIKE; PMID 16169070]; TINAGL1 [HPRD, SPIKE; PMID 16169070]; TP53BP2 [HPRD, SPIKE; PMID 16169070, 16713569]; TRDMT1 [HPRD, SPIKE; PMID 16169070]; VIM [HPRD, SPIKE; PMID 15383276, 16713569]; WDR33 [HPRD, SPIKE; PMID 16169070]; ZNF24 [HPRD, SPIKE; PMID 16169070]

Intercellular roles and location: intracellular

Target: UTP14A
Identifier: Q9BVJ6
Protein name: U3 small nucleolar RNA-associated protein 14 homolog A